OX-FERREDOXIN (cpd27711) in ModelSEED biochemistry

MetaCyc OX-FERREDOXIN

Formed in:
- O2 + Progesterone + FERREDOXIN-MONOMER <=> H2O + 15beta-Hydroxyprogesterone + OX-FERREDOXIN (rxn21568, EC 1.14.15.8)
Consumed in:
- (3Z)-Phytochromobilin + OX-FERREDOXIN <=> Biliverdin + Reduced-ferredoxins (rxn30565, EC 1.3.7.4-)